Candidate Homo sapiens genes, from OCR of the figure and alias matching: PRKAG3, PRKAR2A, PKIA, PRKAR2B, PRKAG2, PRKAB1, PKIB, PKIG, PRKAR1B, MFAP1, PRKAA1, PRKAG1, PRKAA2, PRKACB, PRKACG, PRKACA, PRKAR1A, RAPGEF3, STK11, PRKAB2

Caption: Taurocholate, cAMP and AICAR enhanced ABCB11 trafficking to the canalicular membrane of hepatocytes. Canalicular delivery of ABCB11 was greatly reduced in the LKB1-decficient cell. The accelerating effects of taurocholate and AICAR were prevented by the disruption of LKB1. In contrast, addition of cAMP augmented ABCB11 trafficking even in the LKB1-deficient cells. Activation of Epac by CTP-cAMP also led to enhanced canalicular trafficking, however, its effect was LKB1-dependent. Specific activation of PKA by 6-Bnz-cAMP results in increased canalicular trafficking of ABCB11 independently of LKB1. The accelerating effect of cAMP was blocked by specific inhibition of PKA in LKB1-deficient cells, suggesting a PKA-dependent regulatory pathway in control of ABCB11 trafficking. PP2C – Protein phosphatase 2C, the major phosphatase dephosphorylating phospho-AMPK.
Paper: LKB1/AMPK and PKA Control ABCB11 Trafficking and Polarization in Hepatocytes. László Homolya, et al. PLoS One. 2014;9(3):e91921. PMC3958433, Figure 7
Pathway figure: LKB1/AMPK and PKA Control ABCB11 Trafficking and Polarization in Hepatocytes
